Mechanistic model of signaling pathways in odontogenesis
Dissecting the Genetic Contribution of Tooth Agenesis. Antonio Fallea, et al. Int J Mol Sci. 2025 Nov;26(21). PMC12609137, F9

Mechanistic model of signaling pathways in odontogenesis. The figure displays the coordinated interaction of key signaling pathways—WNT, BMP/TGF-β, SHH, mTOR, and EDA/EDAR/NF-κB—across the stages of tooth development (initiation, morphogenesis, root formation, and eruption). Canonical WNT signaling via WNT10A, LRP6, MSX1, and PAX9 defines the odontogenic field and induces BMP/TGF-β activity. SHH signaling drives placode stabilization and cusp patterning, while mTORC1 regulates enamel organ growth, adhesion, and cytoskeletal organization. The EDA/EDAR/NF-κB pathway ensures epithelial integrity, governs enamel and crown morphogenesis, and contributes to root bifurcation through activity in Hertwig’s epithelial root sheath (HERS). The lower panel depicts the corresponding morphological progression—from epithelial thickening to bud, cap, and bell stages—culminating in enamel, dentin, and pulp formation. Collectively, these pathways act as an integrated network controlling tooth number, morphology, and integrity, whose disruption results in tooth agenesis

Possible Homo sapiens genes, matched automatically to the figure's text: PAX9, MSX1, DKK1, SHH, MTOR, DEPTOR, EDAR, EDA, EDARADD
